Pathway: urea degradation
Organism: Rhodopseudomonas palustris (strain BisB18)

Class: Nitrogen metabolism

Sub-pathway: CO(2) and NH(3) from urea (urease route)
Step 1 of 1: Urease subunit gamma, gene ureA (RPC_3696), UniProt Q210F5, EC 3.5.1.5
  urea + 2 H2O + H(+) = hydrogencarbonate + 2 NH4(+) [RHEA:20557]
  Location: Cytoplasm
  Evidence for the pathway: by sequence model
Step 1 of 1: Urease subunit beta, gene ureB (RPC_3695), UniProt Q210F6, EC 3.5.1.5
  urea + 2 H2O + H(+) = hydrogencarbonate + 2 NH4(+) [RHEA:20557]
  Location: Cytoplasm
  Evidence for the pathway: by sequence model
Step 1 of 1: Urease subunit alpha, gene ureC (RPC_3692), UniProt Q210F9, EC 3.5.1.5
  urea + 2 H2O + H(+) = hydrogencarbonate + 2 NH4(+) [RHEA:20557]
  Cofactors: Ni cation
  Location: Cytoplasm
  Evidence for the pathway: by sequence model
